MNXR168957: acetylgalactosaminyl-O-glycosyl-glycoprotein beta-1,3-N-acetylglucosaminyltransferase

Reaction: a 3-O-[N-acetyl-alpha-D-galactosaminyl]-L-threonyl-[protein] (MNXM1090347) + UDP-N-acetyl-alpha-D-glucosamine (MNXM1104529) = a 3-O-[N-acetyl-beta-D-glucosaminyl-(1->3)-N-acetyl-alpha-D-galactosaminyl]-L-threonyl-[protein] (MNXM1090349) + UDP (MNXM1102128)
Not balanced or not checked.
EC numbers: 2.4.1.147 (acetylgalactosaminyl-O-glycosyl-glycoprotein beta-1,3-N-acetylglucosaminyltransferase)

The same reaction in each source database:
- Rhea 46880: a 3-O-[N-acetyl-alpha-D-galactosaminyl]-L-threonyl-[protein] + UDP-N-acetyl-alpha-D-glucosamine = a 3-O-[N-acetyl-beta-D-glucosaminyl-(1->3)-N-acetyl-alpha-D-galactosaminyl]-L-threonyl-[protein] + UDP + H(+)
